# NKX2-2 (NK2 homeobox 2)

Organism: Homo sapiens
Source: TRRUST v2
Content: regulatory links found by sentence-based text mining and checked by hand

Activated targets (1):
- NPPA (natriuretic peptide A): PMID 14573514
